Pathway: heparan sulfate biosynthesis
Organism: Xenopus laevis (African clawed frog)

Class: Glycan metabolism

Member: Bifunctional heparan sulfate N-deacetylase/N-sulfotransferase 1, gene ndst1, UniProt Q6GQK9, EC 3.5.1.-, 2.8.2.8
  alpha-D-glucosaminyl-[heparan sulfate](n) + 3'-phosphoadenylyl sulfate => N-sulfo-alpha-D-glucosaminyl-[heparan sulfate](n) + adenosine 3',5'-bisphosphate + 2 H(+) [RHEA:21980]
  Location: Golgi apparatus membrane; Single-pass type II membrane protein. Golgi apparatus, trans-Golgi network membrane; Single-pass type II membrane protein
  Function: Essential bifunctional enzyme that catalyzes both the N-deacetylation and the N-sulfation of glucosamine (GlcNAc) of the glycosaminoglycan in heparan sulfate. Modifies the GlcNAc-GlcA disaccharide repeating sugar backbone to make N-sulfated heparosan, a prerequisite substrate for later modifications in heparin biosynthesis. Plays a role in determining the extent and pattern of sulfation of heparan sulfate.
  Evidence for the pathway: by similarity
